MNXR197272: 7,8-dihydroneopterin 2'-epimerase

Reaction: 7,8-dihydroneopterin (MNXM1371237) = 7,8-dihydromonapterin (MNXM1372630)
Mass and charge balanced.
EC numbers: 5.1.99.7 (dihydroneopterin triphosphate 2'-epimerase); 5.1.99.8 (7,8-dihydroneopterin epimerase)

The same reaction in each source database:
- KEGG R11073 (7,8-dihydroneopterin 2'-epimerase): 7,8-Dihydroneopterin <=> 7,8-Dihydromonapterin
- MetaCyc RXN-10856: D-erythro-7,8-dihydroneopterin <=> 7,8-dihydromonapterin
- Rhea 45328: 7,8-dihydroneopterin = 7,8-dihydromonapterin
- SABIO-RK 15711: 7,8-Dihydroneopterin = 7,8-Dihydromonapterin
